Candidate Homo sapiens genes, from OCR of the figure and alias matching: TNF, SMN1

Caption: The iron metabolism regulatory pathway. Blue arrows indicate dominant effects. TNF-α, tumor necrosis factor-alpha; MCO, medium cut-off; TSAT, transferrin saturation.
Paper: Medium cut-off dialyzer improves erythropoiesis stimulating agent resistance in a hepcidin-independent manner in maintenance hemodialysis patients: results from a randomized controlled trial. Jeong-Hoon Lim, et al. Sci Rep. 2020;10:16062. PMC7524751, F4
Pathway figure: Iron metabolism regulatory pathway
